Peptidoglycans (cpd27843) in ModelSEED biochemistry

formula C78H124N16O39R4, charge -2; SMILES *O[C@@H]1O[C@H](CO)[C@@H](O[C@@H]2O[C@H](CO)[C@@H](O[C@@H]3O[C@H](CO)[C@@H](O[C@@H]4O[C@H](CO)[C@@H](O*)[C@H](O)[C@H]4NC(C)=O)[C@H](O[C@H](C)C(=O)N[C@@H](C)C(=O)N[C@H](CCC(=O)N[C@@H](CCCC(*)[NH3+])C(=O)N[C@H](C)C(=O)N[C@H](C)C(=O)[O-])C(=O)[O-])[C@H]3NC(C)=O)[C@H](O)[C@H]2NC(C)=O)[C@H](O[C@H](C)C(=O)N[C@@H](C)C(=O)N[C@H](CCC(=O)N[C@@H](CCCC(*)[NH3+])C(=O)N[C@H](C)C(=O)N[C@H](C)C(=O)[O-])C(=O)[O-])[C@H]1NC(C)=O

Synonyms: a peptidoglycan

MetaCyc Peptidoglycans

Consumed in:
- H2O + Peptidoglycans <=> N-Acetyl-D-glucosamine + Peptidoglycan-With-Cleaved-Nac (rxn17945, EC 3.2.1.17)
- H2O + Peptidoglycans <=> N-Acetylmuramate + Peptides (rxn18147, EC 3.5.1.28)
- H2O + Peptidoglycans <=> Acetate + Deacetylated-Peptidoglycan (rxn21611, EC 3.5.1.104)
- Peptidoglycans + Teichoic-P-Gro-Glc <=> di-trans,poly-cis-Undecaprenyl phosphate + Teichoic-peptidoglycan (rxn27285, EC 2.7.8.-)
- H2O + Peptidoglycans <=> N-Acetyl-D-glucosamine + NAcMur-Peptide-Undecaprenols (rxn42787, EC 3.2.1.17)
- H2O + Peptidoglycans <=> ditrans,octacis-undecaprenyldiphospho-N-acetyl-(N-acetylglucosaminyl)muramate + CPD-17583 (rxn47133, EC 3.4.24.32)
- H2O + Peptidoglycans <=> a peptidoglycan with N-acetyl-beta-D-glucosamine at the non-reducing end + a peptidoglycan with N-acetylmuramoyl-pentapeptide at the reducing end (rxn59780)
- H2O + Peptidoglycans <=> a peptidoglycan with N-acetylmuramoyl-pentapeptide at the non-reducing end + a peptidoglycan with N-acetyl-beta-D-glucosamine at the reducing end (rxn60338)